MNXR162181: Phospholipase D (22:6(4Z,7Z,10Z,13Z,16Z,19Z)/20:4(5Z,8Z,11Z,14Z)) (phosphatidylethanolamine)

Reaction: 1-4,7,10,13,16,19-docosahexaenoyl-2-5,8,11,14-eicosatetraenoyl-sn-glycerol-3-phosphate (MNXM1093591) + ethanolamine (MNXM218) = Phosphatidylethanolamine(22:6(4Z,7Z,10Z,13Z,16Z,19Z)/20:4(5Z,8Z,11Z,14Z)) (MNXM1093919) + H2O (WATER)
Not balanced or not checked.

The same reaction in each source database:
- BiGG PLDPE_DHA_ARA_c (Phospholipase D (22:6(4Z,7Z,10Z,13Z,16Z,19Z)/20:4(5Z,8Z,11Z,14Z)) (phosphatidylethanolamine)): Ethanolamine + H+ + 1-4,7,10,13,16,19-docosahexaenoyl-2-5,8,11,14-eicosatetraenoyl-sn-glycerol-3-phosphate = H2O H2O + Phosphatidylethanolamine(22:6(4Z,7Z,10Z,13Z,16Z,19Z)/20:4(5Z,8Z,11Z,14Z))
